# PR:000009064

Organism: Bos taurus
Source: iPTMnet
Note: the organism is that of the substrates

Substrates (phosphorylation sites) (1):
- CNGA1 (cyclic nucleotide gated channel subunit alpha 1): Y498 (PRO); Y503 (PRO); PMID 15381690
